Organism: Escherichia coli K-12 MG1655
EC: 1.8.4.12
General function: Involved in peptide-methionine-(S)-S-oxide reductase activity
Specific function: Peptide-L-methionine + thioredoxin disulfide + H(2)O = peptide-L-methionine (R)-S-oxide + thioredoxin

Reactions
Peptide-L-methionine + Thioredoxin disulfide + Water <=> Peptide-L-methionine (R)-S-oxide + Thioredoxin
Methionine sulfoxide + Reduced Thioredoxin => Water + L-Methionine + Oxidized Thioredoxin
Peptide-L-methionine + thioredoxin disulfide + Water => peptide-L-methionine (R)-S-oxide + thioredoxin

Metabolites
L-Methionine; L-Methionine-(S)-S-oxide; Methionine sulfoxide; Water

Gene Ontology
Function: catalytic activity; oxidoreductase activity; oxidoreductase activity, acting on a sulfur group of donors; oxidoreductase activity, acting on a sulfur group of donors, disulfide as acceptor; peptide-methionine-(S)-S-oxide reductase activity
Process: metabolic process; oxidation reduction

References
PMID 9097039, PMID 9278503, PMID 7984428, PMID 2990926, PMID 11677230, PMID 16738553, PMID 16251365

Protein: Peptide methionine sulfoxide reductase msrB (msrB, b1778, UniProt P0A746); also called Peptide-methionine (R)-S-oxide reductase